Relations of Homo sapiens PSMD8 in Comparative Toxicogenomics Database, through Pathway Commons
This database curates links between chemicals and genes. Its gene-to-gene pairs are inferred by rule, often only because both genes are linked to the same chemical, so the cited papers may not show a direct effect.

PSMD8 has its state changed by AQP7 [PMID 11972053, 32406909]; AQP9 [PMID 11972053, 19341753, 32406909]; AS3MT [PMID 28537708, 32406909]; CTSL [PMID 23968587, 32406909]; GSTO1 [PMID 16930657, 32406909]; PNP [PMID 12928150, 19248796, 32406909]; SLCO1B1 [PMID 16479312, 32406909].
PSMD8 is affected by 2,2',4,4'-Tetrabromodiphenyl ether [PMID 31675489]; 2,4,6-tribromophenol [PMID 31675489]; 2,4-dibromophenyl 2,4,6-tribromophenyl ether [PMID 31675489]; 3,3',5,5'-tetrabromobisphenol A [PMID 31675489]; Arsenic [PMID 25304211]; Arsenic Trioxide [PMID 20458559]; Bisphenol B [PMID 34186270]; CGP 52608 [PMID 28238834]; Delta(9)-tetrahydrocannabinol [PMID 18454173, 29691375]; N(alpha)-methyl-L-tryptophan [PMID 31054353]; N-benzyloxycarbonyl-L-leucyl-L-leucyl-L-leucinal [PMID 31806706]; Salinomycin [PMID 19682730]; Selenium [PMID 19244175]; aflatoxin B1 [PMID 27153756, 30157460]; all-trans-retinoic acid [PMID 33167477]; arsenite(3-) [PMID 32406909]; benzo[a]pyrene [PMID 30157460]; bisphenol A [PMID 37567409]; cobalt dichloride [PMID 19320972]; copper(II) sulfate [PMID 19549813]; cyclosporin A [PMID 20106945, 25562108, 27989131]; decabromodiphenyl ether [PMID 31675489]; hydralazine [PMID 17183730]; ivermectin [PMID 32959892]; sarin [PMID 19522546].
PSMD8 is affected by sodium arsenite [PMID 29361514, 34032870]; testosterone [PMID 21475673]; valproic acid [PMID 17183730].
PSMD8 is in a complex with G3BP1; RORA.